18-methoxycoronaridine
Homo sapiens, Comparative Toxicogenomics Database, MeSH C103345

18-methoxycoronaridine results in decreased activity of protein:
- KCNH2, SCN5A (PMID 23707769)
